# 2-oxoisovalerate dehydrogenase E1 component subunit alpha
KEGG ortholog K00166
Symbol: BCKDHA, bkdA1
EC: 1.2.4.4

[Reactions catalysed]
3-Methyl-2-oxobutanoic acid + CoA + NAD+ <=> 2-Methylpropanoyl-CoA + CO2 + NADH + H+ (R01210)
4-Methyl-2-oxopentanoate + CoA + NAD+ <=> 3-Methylbutanoyl-CoA + CO2 + NADH + H+ (R01651)
3-Methyl-2-oxobutanoic acid + Enzyme N6-(lipoyl)lysine <=> [Dihydrolipoyllysine-residue (2-methylpropanoyl)transferase] S-(2-methylpropanoyl)dihydrolipoyllysine + CO2 (R01701)
4-Methyl-2-oxopentanoate + Enzyme N6-(lipoyl)lysine <=> [Dihydrolipoyllysine-residue (2-methylpropanoyl)transferase] S-(3-methylbutanoyl)dihydrolipoyllysine + CO2 (R01702)
(S)-3-Methyl-2-oxopentanoic acid + CoA + NAD+ <=> (S)-2-Methylbutanoyl-CoA + CO2 + NADH + H+ (R03171)
(S)-3-Methyl-2-oxopentanoic acid + Enzyme N6-(lipoyl)lysine <=> [Dihydrolipoyllysine-residue (2-methylpropanoyl)transferase] S-(2-methylbutanoyl)dihydrolipoyllysine + CO2 (R04225)
3-Methyl-2-oxobutanoic acid + Thiamin diphosphate <=> 2-Methyl-1-hydroxypropyl-ThPP + CO2 (R07599)
2-Methyl-1-hydroxypropyl-ThPP + Enzyme N6-(lipoyl)lysine <=> [Dihydrolipoyllysine-residue (2-methylpropanoyl)transferase] S-(2-methylpropanoyl)dihydrolipoyllysine + Thiamin diphosphate (R07600)
4-Methyl-2-oxopentanoate + Thiamin diphosphate <=> 3-Methyl-1-hydroxybutyl-ThPP + CO2 (R07601)
3-Methyl-1-hydroxybutyl-ThPP + Enzyme N6-(lipoyl)lysine <=> [Dihydrolipoyllysine-residue (2-methylpropanoyl)transferase] S-(3-methylbutanoyl)dihydrolipoyllysine + Thiamin diphosphate (R07602)
(S)-3-Methyl-2-oxopentanoic acid + Thiamin diphosphate <=> 2-Methyl-1-hydroxybutyl-ThPP + CO2 (R07603)
2-Methyl-1-hydroxybutyl-ThPP + Enzyme N6-(lipoyl)lysine <=> [Dihydrolipoyllysine-residue (2-methylpropanoyl)transferase] S-(2-methylbutanoyl)dihydrolipoyllysine + Thiamin diphosphate (R07604)
2-Oxobutanoate + Thiamin diphosphate <=> 2-(alpha-Hydroxypropyl)thiamine diphosphate + CO2 (R10996)
2-(alpha-Hydroxypropyl)thiamine diphosphate + Enzyme N6-(lipoyl)lysine <=> Enzyme N6-(S-propyldihydrolipoyl)lysine + Thiamin diphosphate (R10997)

[Pathways]
Valine, leucine and isoleucine degradation (map00280)
Propanoate metabolism (map00640)
Lipoic acid metabolism (map00785)
Metabolic pathways (map01100)
Biosynthesis of secondary metabolites (map01110)
2-Oxocarboxylic acid metabolism (map01210)

[Modules]
Leucine degradation, leucine => acetoacetate + acetyl-CoA (M00036)

[Diseases]
Maple syrup urine disease (H00172)

[Functional classification]
Enzymes > 1. Oxidoreductases > 1.2  Acting on the aldehyde or oxo group of donors > 1.2.4  With a disulfide as acceptor > 1.2.4.4  3-methyl-2-oxobutanoate dehydrogenase (2-methylpropanoyl-transferring)
Enzymes of 2-oxocarboxylic acid metabolism [br01601.html] > 2-Oxoacid oxidizing enzymes

[Genes in model organisms]
Homo sapiens (human): BCKDHA
Mus musculus (house mouse): Bckdha
Drosophila melanogaster (fruit fly): BckdhA
Caenorhabditis elegans (nematode): bckd-1A
Arabidopsis thaliana (thale cress): AT1G21400, AT5G09300, AT5G34780
Bacillus subtilis subsp. subtilis 168: bkdAA
Rattus norvegicus (rat): Bckdha
Danio rerio (zebrafish): bckdha
Oryza sativa japonica (Japanese rice): 4351684
Mycobacterium tuberculosis H37Rv: bkdA
Pseudomonas aeruginosa PAO1: bkdA1, PA3417

[Cross-references]
COG: COG1071
GO: 0003863

[References]
Pettit FH et al. Purification and characterization of branched chain alpha-keto acid dehydrogenase complex of bovine kidney. Proc Natl Acad Sci U S A 75:4881-5 (1978) PMID:283398
Venugopal A et al. Virulence of Mycobacterium tuberculosis depends on lipoamide dehydrogenase, a member of three multienzyme complexes. Cell Host Microbe 9:21-31 (2011) doi:10.1016/j.chom.2010.12.004
